# MISCELLANEOUS_MEMBRANE_PROTEIN_FAMILIES_PUTATIVE_ENDOSOMAL_PROTEIN_FAMILY

Organism: Arabidopsis thaliana
Source: PlantGSEA

Miscellaneous Membrane Protein Families ,Putative endosomal protein family

Genes (12):
AT1G08350, AT1G14670, AT2G01970, AT2G24170, AT4G12650, AT5G25100, AT5G35160, AT5G37310, EMP1, TMN1, TMN6, TMN7

Collection: other
